Target: SLC22A9
Organism: Homo sapiens
Identifier: Q8IVM8
Protein name: Organic anion transporter 7

Regulation collected from pathway and interaction resources:
- NHERF1 (Na(+)/H(+) exchange regulatory cofactor NHE-RF1) activates SLC22A9 [HPRD, Wang; PMID 15553237]
- HNF1A (Hepatocyte nuclear factor 1-alpha) induces transcription of SLC22A9 [DoRothEA-A, ExTRI, HTRI, HTRIdb, NTNU.Curated, SIGNOR, TRRUST, DoRothEA confidence A; PMID 20829431]
- Small molecules without a cited paper, each acts on SLC22A9: 126941 [CancerDrugsDB]

Intercellular roles and location: cell surface, plasma membrane, receptor, transmembrane, transporter